Alpha-ribazole biosynthesis in Mycobacterium marinum (strain ATCC BAA-535 / M)

Class: Nucleoside biosynthesis

Sub-pathway: alpha-ribazole from 5,6-dimethylbenzimidazole
Step 1 of 2: Nicotinate-nucleotide--dimethylbenzimidazole phosphoribosyltransferase, gene cobT (MMAR_3252), UniProt B2HGX6, EC 2.4.2.21
  5,6-dimethylbenzimidazole + nicotinate beta-D-ribonucleotide = alpha-ribazole 5'-phosphate + nicotinate + H(+) [RHEA:11196]
  Function: Catalyzes the synthesis of alpha-ribazole-5'-phosphate from nicotinate mononucleotide (NAMN) and 5,6-dimethylbenzimidazole (DMB).
  Evidence for the pathway: by sequence model
